hsa-miR-3663-3p
Homo sapiens, miRTarBase

Content: experimentally tested microRNA to target interactions; genes are those of the organism named

Weak evidence from CLASH, PMID 23622248 (1):
- CCT6A (chaperonin containing TCP1 subunit 6A)

Weak evidence from HITS-CLIP, PMID 19536157 (3):
CSGALNACT1 IFRD1 DIRAS1

Weak evidence from HITS-CLIP, PMID 23313552 (3):
ASXL2, ANKRD13A, ZFP91

Weak evidence from HITS-CLIP, PMID 23824327 (6):
JAKMIP3, GOSR1, MAN1C1, AAK1, SNAP29, BBS5

Weak evidence from HITS-CLIP, PMID 24906430 (1):
APBB2

Weak evidence from PAR-CLIP, PMID 20371350 (1):
- SLC6A8 (solute carrier family 6 member 8)

Weak evidence from PAR-CLIP, PMID 21572407 (5):
CDC23 RNF138 RNF41 TMTC3 ZNF460

Weak evidence from PAR-CLIP, PMID 22012620 (1):
- SLC5A2 (solute carrier family 5 member 2)

Weak evidence from PAR-CLIP, PMID 22100165 (2):
- CCNB1IP1 (cyclin B1 interacting protein 1)
- TRIM25 (tripartite motif containing 25)

Weak evidence from PAR-CLIP, PMID 23446348 (2):
- HDGF (heparin binding growth factor)
- GAS2L3 (growth arrest specific 2 like 3)

Weak evidence from PAR-CLIP, PMID 23592263 (15):
- BBC3 (BCL2 binding component 3)
- BTG2 (BTG anti-proliferation factor 2)
- C1RL (complement C1r subcomponent like)
- CAND1 (cullin associated and neddylation dissociated 1)
- DTHD1 (death domain containing 1)
- FAM234A (family with sequence similarity 234 member A)
- FSCN1 (fascin actin-bundling protein 1)
- KCTD15 (potassium channel tetramerization domain containing 15)
- KLHDC3 (kelch domain containing 3)
- LFNG (LFNG O-fucosylpeptide 3-beta-N-acetylglucosaminyltransferase)
- PCBD2 (pterin-4 alpha-carbinolamine dehydratase 2)
- R3HDM4 (R3H domain containing 4)
- RAB40C (RAB40C, member RAS oncogene family)
- RPL22 (ribosomal protein L22)
- SLC16A1 (solute carrier family 16 member 1)

Weak evidence from PAR-CLIP, PMID 24398324 (2):
CDC42SE1, APOA1

Weak evidence from PAR-CLIP, PMID 26701625 (11):
- CDKN1A (cyclin dependent kinase inhibitor 1A)
- ZCCHC3 (zinc finger CCHC-type containing 3)
- FAM53C (family with sequence similarity 53 member C)
- CDK6 (cyclin dependent kinase 6)
- DOT1L (DOT1 like histone lysine methyltransferase)
- ID3 (inhibitor of DNA binding 3)
- EREG (epiregulin)
- KDM6B (lysine demethylase 6B)
- TUBB2A (tubulin beta 2A class IIa)
- DCXR (dicarbonyl and L-xylulose reductase)
- TGFBR3L (transforming growth factor beta receptor 3 like)

Weak evidence from PAR-CLIP, PMID 27292025 (3):
DDR1, YWHAB, TPR
